Ligand: meclofenamic acid
Type: synthetic organic, approved drug

Targets:
COX-1 [PTGS1] (inhibitor, inhibition; pIC50 7.3; human; PMID 11844663)
COX-2 [PTGS2] (inhibitor, inhibition; pIC50 7.4; human; PMID 11844663)
TRPM4 [TRPM4] (channel blocker; pIC50 5.5; human; PMID 35822895)